2,4-Dichloro-3-oxoadipate (cpd19510) in ModelSEED biochemistry

formula C6H4Cl2O5, charge -2, mass 228.0; SMILES O=C([O-])CC(Cl)C(=O)C(Cl)C(=O)[O-]; InChIKey PWUASGXACKVWSY-UHFFFAOYSA-L

KEGG C18244

Formed in:
- 2 NADH + H+ + 2,3,5-Trichloromaleylacetate <=> 2 NAD + Cl- + 2,4-Dichloro-3-oxoadipate (rxn15999, EC 1.3.1.32)
- 2 NADPH + H+ + 2,3,5-Trichloromaleylacetate <=> 2 NADP + Cl- + 2,4-Dichloro-3-oxoadipate (rxn16000, EC 1.3.1.32)
- CO2 => 2,4-Dichloro-3-oxoadipate (rxn16001)